Regulon: AcrR regulon
Species: Yersinia pestis KIM
Database: RegPrecise 3
Biological process: Multidrug resistance
Effector: Rhodamine 6G; Ethidium bromide; Proflavin
Regulator family: TetR
Regulator locus tag: y1051
Regulog: AcrR - Enterobacteriales
Regulator type: Transcription factor
Regulation mode: repressor
Size: 3 genes in 2 operons
Method: comparative genomics reconstruction; positions are relative to the first gene's start codon

Regulated operons:
- acrA-acrB. Site: TACATACATTCACGAATGTATGTA at -116 (score 7.8). Genes: acrA (y1050): acriflavine resistance protein A; acrB (y1049): acriflavin resistance protein B.
- acrR. Site: TACATACATTCGTGAATGTATGTA at -52 (score 7.9). Genes: acrR (y1051): acrAB operon repressor.
